Automatic matches of the figure's words to Homo sapiens gene names (unchecked): WNT3A, WNT5A, CTNNB1, GSK3B

Caption: A proposed model relating canonical and non-canonical Wnt signaling with teneurin-3 expression. Our results suggest that upon Wnt3a activation, the canonical Wnt pathway is triggered, leading to the disassembly of the β-catenin destruction complex and to the accumulation of β-catenin within the cell. β-Catenin can then translocate to the nucleus, where it binds to the TCF/Lef transcription factor and thus causes the synthesis and release of the non-canonical ligand Wnt5a. Then, Wnt5a is released by the cell and is able to act in an autocrine or a paracrine manner, initiating transcription of the TEN-3 gene. In addition, the observation that several TCF7/Lef2 motifs are present in the promoter region of the TEN-3 gene and that Wnt5a can signal through β-catenin via ADP-ribosylation factor 6 (ARF6) activity seem to further support this suggested cooperative mechanism between the canonical and non-canonical Wnt pathways.
Paper: Wnt Signaling Upregulates Teneurin-3 Expression via Canonical and Non-canonical Wnt Pathway Crosstalk. Sussy Bastías-Candia, et al. Front Neurosci. 2019;13:505. PMC6534050, FIGURE 5
Pathway figure: Proposed model relating canonical and non-canonical Wnt signaling with teneurin-3 expression
